Candidate Homo sapiens genes, from OCR of the figure and alias matching: MLKL, RIPK3, MPRIP, UQCRFS1, RIPK1, RALBP1, KRR1, NFKB1, IL32

Caption: Schematic representation of signal transduction of necroptosis and inflammation caused by the overexpression of RIP3 in HK-2 cells. RIP3 was upregulated in patients with chronic TA/IF. This upregulation of RIP3 can produce excessive ROS and activate the NF-κB signaling pathway to induce necroptosis, and ultimately lead to inflammation. ROS, reactive oxygen species; RIP3, receptor-interacting protein 3; TA/IF, tubular atrophy and/or interstitial fibrosis; MLKL, mixed lineage kinase domain-like protein; p-, phosphorylated.
Paper: Upregulation of RIP3 promotes necroptosis via a ROS-dependent NF-κB pathway to induce chronic inflammation in HK-2 cells. Junjun Wei, et al. Mol Med Rep. 2021 Nov;24(5):783. PMC8441977, F6
Pathway figure: Upregulation of RIP3 promotes necroptosis via a ROS-dependent NFKB pathway to induce chronic inflammation in HK-2 cells
